Curated chemical-gene interactions, Comparative Toxicogenomics Database
Organism: Oryzias latipes

The compound results in increased expression of mRNA:
- 1-SF, ESR1, OL-VIT1, VTG6 (PMID 26086576)

Compound: bisphenol B (MeSH C492482)
